# UBE2Q2
Organism: Homo sapiens
Identifier: Q8WVN8
Protein name: Ubiquitin-conjugating enzyme E2 Q2

Regulation collected from pathway and interaction resources:
1. RPS27A+UBA1 complex activates UBE2Q2 [SIGNOR; PMID 34199813]
2. RPS27A+UBA6 complex activates UBE2Q2 [SIGNOR; PMID 34199813]
3. UBA1+UBA52 complex activates UBE2Q2 [SIGNOR; PMID 34199813]
4. UBA1+UBB complex activates UBE2Q2 [SIGNOR; PMID 34199813]
5. UBA1+UBC complex activates UBE2Q2 [SIGNOR; PMID 34199813]
6. UBA52+UBA6 complex activates UBE2Q2 [SIGNOR; PMID 34199813]
7. UBA6+UBB complex activates UBE2Q2 [SIGNOR; PMID 34199813]
8. UBA6+UBC complex activates UBE2Q2 [SIGNOR; PMID 34199813]
9. AR (Androgen receptor) regulates transcription of UBE2Q2 [HTRIdb; PMID 20610535]

Intercellular roles and location: intracellular